Pathway figure: Microbial driver of clay mineral weathering and bioavailable Fe source under low-temperature conditions
Paper: A microbial driver of clay mineral weathering and bioavailable Fe source under low-temperature conditions. Jaewoo Jung, et al. Front Microbiol. 2022;13:980078. PMC9441888, F6

Caption: Schematic diagram showing possible pathway of Fe cycle and electron transfer from microbe to the structural Fe(III) of the clay minerals.
